NPIPA7 (Homo sapiens): relations recorded in Comparative Toxicogenomics Database

NPIPA7 is affected by all-trans-retinoic acid [PMID 33167477]; aristolochic acid A [PMID 33212167]; cadmium atom [PMID 35301059]; doxorubicin [PMID 29803840].